Organisms with evidence: Mus musculus, Oryctolagus cuniculus, Mesocricetus auratus, Trichoderma reesei, Aspergillus niger
Source: MetaCyc
The source copy stores no step order; order and directions below are inferred from shared metabolites.

Steps:
1. D-glucopyranuronate <=> aldehydo-D-glucuronate (spontaneous)
2. aldehydo-D-glucuronate + NADPH + H+ => L-gulonate + NADP+ (EC 1.1.1.19)
   enzyme: D-glucuronate reductase [Mus musculus], encoded by Akr1a4 (Q9JII6); activated by 2-deoxy-D-glucose (allosteric); located in cytosol
3. NAD+ + L-gulonate <=> H+ + NADH + 3-keto-L-gulonate (EC 1.1.1.45)
   enzyme: L-gulonate 3-dehydrogenase, gene not recorded (protein L-gulonate 3-dehydrogenase subunit); inhibited by p-chloromercuriphenylsulfonate, malonate (competitive), cibacron blue 3GA (competitive)
   enzyme: L-gulonate 3-dehydrogenase [Oryctolagus cuniculus], encoded by CRYL1
4. 3-keto-L-gulonate + H+ => L-xylulose + CO2 (EC 4.1.1.34)
   enzyme: β-keto-L-gulonic acid decarboxylase, gene not recorded; inhibited by p-chloromercuribenzoate, Fe2+, Cu2+, diethyldithiocarbamate, Cd2+
5. L-xylulose + NADPH + H+ <=> xylitol + NADP+ (EC 1.1.1.10)
   enzyme: L-xylulose reductase [Mesocricetus auratus], encoded by DCXR (Q91XV4)
   enzyme: L-xylulose reductase, gene not recorded (protein L-xylulose reductase subunit); inhibited by NADP+ (competitive), NADPH (competitive), L-xylulose
   enzyme: L-xylulose reductase [Trichoderma reesei], encoded by lxr3 (TRIREDRAFT_60033)
   enzyme: xylitol dehydrogenase [Aspergillus niger], encoded by lxrA

Genes (5): Akr1a4, CRYL1, DCXR, lxr3, lxrA

Pathway name: D-glucuronate degradation I

Identifier: PWY-5525
Synonyms: pentose pathway; glucuronic acid oxidation pathway; glucuronate/xylulose pathway; glucuronate degradation
Pathway class: D-Glucuronate Degradation
Expected taxonomic range: Vertebrata
